Candidate Homo sapiens genes, from OCR of the figure and alias matching: CNPY2, EIF2A, TRAF2, ATF4, XBP1, ATF6

Caption: Excessive accumulation of unfolded or misfolded proteins in the ER activates three ER stress sensors: IRE1, PERK and ATF6. These pathways promote the expression of chaperones, the synthesis of ER and Golgi structural components, and the ER- associated degradation (ERAD) pathway, improves protein folding and reduces stress-induced cellular damage. Under prolonged stress, the UPR shifts to apoptosis, mediated by IRE1-ASK1-JNK signaling and ATF6 activation. The figure was created with BioRender.com (https://www.biorender.com/)
Paper: Multifaceted role of CNPY2 beyond ER stress: Disease implications and therapeutic potential. Shima Ebadollahibaruq, et al. Cell Stress. 2026 Mar 06;10(NA). PMC13093825, F2
Pathway figure: Endoplasmic reticulum stress and the adaptive unfolded protein response (UPR) pathway in cellular homeostasis
